Dexamethasone (part 7 of 23)
Mus musculus, Comparative Toxicogenomics Database, MeSH D003907

- [1-Methyl-3-isobutylxanthine co-treated with Dexamethasone co-treated with INS protein] results in increased expression of FAS mRNA (PMID 30721698)
- [Dexamethasone co-treated with Rosiglitazone co-treated with 1-Methyl-3-isobutylxanthine co-treated with INS1 protein] results in decreased expression of FAS mRNA (PMID 16054899)
- pentagalloylglucose inhibits the reaction [[1-Methyl-3-isobutylxanthine co-treated with Dexamethasone co-treated with INS protein] results in increased expression of FAS mRNA] (PMID 30721698)
- Tetrachlorodibenzodioxin inhibits the reaction [[Dexamethasone co-treated with Rosiglitazone co-treated with 1-Methyl-3-isobutylxanthine co-treated with INS1 protein] results in decreased expression of FAS mRNA] (PMID 16054899)
- 14-deoxy-11,12-didehydroandrographolide inhibits the reaction [[1-Methyl-3-isobutylxanthine co-treated with Dexamethasone co-treated with INS1 protein] results in increased expression of FASN mRNA] (PMID 30248417)
- 14-deoxy-11,12-didehydroandrographolide inhibits the reaction [[1-Methyl-3-isobutylxanthine co-treated with Dexamethasone co-treated with INS1 protein] results in increased expression of FASN protein] (PMID 30248417)
- [1-Methyl-3-isobutylxanthine co-treated with Dexamethasone co-treated with INS1 protein] results in increased expression of FASN mRNA (PMID 27475717, 30248417)
- [1-Methyl-3-isobutylxanthine co-treated with Dexamethasone co-treated with INS1 protein] results in increased expression of FASN protein (PMID 25559859, 27475717, 30248417)
- Acrylamide promotes the reaction [[1-Methyl-3-isobutylxanthine co-treated with Dexamethasone co-treated with INS1 protein] results in increased expression of FASN protein] (PMID 30409764)
- andrographolide inhibits the reaction [[1-Methyl-3-isobutylxanthine co-treated with Dexamethasone co-treated with INS1 protein] results in increased expression of FASN mRNA] (PMID 27475717)
- andrographolide inhibits the reaction [[1-Methyl-3-isobutylxanthine co-treated with Dexamethasone co-treated with INS1 protein] results in increased expression of FASN protein] (PMID 27475717)
- [bisphenol A co-treated with 1-Methyl-3-isobutylxanthine co-treated with Dexamethasone co-treated with INS protein] results in increased expression of FASN mRNA (PMID 30665118)
- [bisphenol A metabolite co-treated with 1-Methyl-3-isobutylxanthine co-treated with Dexamethasone co-treated with INS protein] results in increased expression of FASN mRNA (PMID 30665118)
- boric acid inhibits the reaction [[Dexamethasone co-treated with 1-Methyl-3-isobutylxanthine co-treated with INS protein] results in increased expression of FASN mRNA] (PMID 28285642)
- butylparaben promotes the reaction [Dexamethasone results in increased expression of FASN mRNA] (PMID 22956630)
- [Dexamethasone co-treated with 1-Methyl-3-isobutylxanthine co-treated with INS protein] results in increased expression of FASN mRNA (PMID 28285642)
- [INS1 protein co-treated with Dexamethasone co-treated with 1-Methyl-3-isobutylxanthine] results in increased expression of FASN protein (PMID 30446312)
- [Quercetin co-treated with Dexamethasone co-treated with 1-Methyl-3-isobutylxanthine co-treated with INS1 protein] results in decreased expression of FASN protein (PMID 18586010)
- rotenoisin A inhibits the reaction [[INS1 protein co-treated with Dexamethasone co-treated with 1-Methyl-3-isobutylxanthine] results in increased expression of FASN protein] (PMID 30446312)
- Silybin inhibits the reaction [[1-Methyl-3-isobutylxanthine co-treated with Dexamethasone co-treated with INS1 protein] results in increased expression of FASN protein] (PMID 25559859)
- sodium pentaborate inhibits the reaction [[Dexamethasone co-treated with 1-Methyl-3-isobutylxanthine co-treated with INS protein] results in increased expression of FASN mRNA] (PMID 28285642)
- [thermozymocidin results in increased susceptibility to Dexamethasone] which results in decreased expression of FASN mRNA (PMID 31053639)
- [Dexamethasone co-treated with Rosiglitazone co-treated with 1-Methyl-3-isobutylxanthine co-treated with INS1 protein] results in decreased expression of FBN2 mRNA (PMID 16054899)
- Tetrachlorodibenzodioxin inhibits the reaction [[Dexamethasone co-treated with Rosiglitazone co-treated with 1-Methyl-3-isobutylxanthine co-treated with INS1 protein] results in decreased expression of FBN2 mRNA] (PMID 16054899)
- Calcitriol inhibits the reaction [Dexamethasone results in increased expression of FBXO32 mRNA] (PMID 29962435)
- Chir 99021 inhibits the reaction [Dexamethasone results in increased expression of FBXO32 mRNA] (PMID 21832246)
- GHRL protein modified form inhibits the reaction [Dexamethasone results in increased expression of FBXO32 protein] (PMID 31706954)
- (+)-JQ1 compound inhibits the reaction [Dexamethasone results in increased expression of FBXO32 mRNA] (PMID 23752591)
- PIK3R1 mutant form inhibits the reaction [Dexamethasone results in increased expression of FBXO32 mRNA] (PMID 22733784)
- Plant Extracts inhibits the reaction [Dexamethasone results in increased expression of FBXO32 protein] (PMID 31706954)
- SMYD3 mutant form inhibits the reaction [Dexamethasone results in increased expression of FBXO32 mRNA] (PMID 23752591)
- Tea inhibits the reaction [Dexamethasone results in increased expression of FBXO32 protein] (PMID 31706954)
- [Dexamethasone co-treated with Rosiglitazone co-treated with 1-Methyl-3-isobutylxanthine co-treated with INS1 protein] results in decreased expression of FDPS mRNA (PMID 16054899)
- [Dexamethasone co-treated with Rosiglitazone co-treated with 1-Methyl-3-isobutylxanthine co-treated with INS1 protein] results in increased expression of FDX1 mRNA (PMID 16054899)
- [Dexamethasone co-treated with Ibuprofen] results in decreased expression of FGF15 mRNA (PMID 29222744)
- [Dexamethasone co-treated with Ibuprofen] results in decreased expression of FGF15 protein (PMID 29222744)
- boric acid promotes the reaction [[Dexamethasone co-treated with 1-Methyl-3-isobutylxanthine co-treated with INS protein] results in increased expression of FGF2 protein] (PMID 28285642)
- [Dexamethasone co-treated with 1-Methyl-3-isobutylxanthine co-treated with INS protein] results in increased expression of FGF2 protein (PMID 28285642)
- Dexamethasone inhibits the reaction [Lipopolysaccharides results in increased expression of FGF2 protein] (PMID 27568862)
- sodium pentaborate promotes the reaction [[Dexamethasone co-treated with 1-Methyl-3-isobutylxanthine co-treated with INS protein] results in increased expression of FGF2 protein] (PMID 28285642)
- Acetaminophen promotes the reaction [Dexamethasone results in increased expression of FGF21 mRNA] (PMID 28088388)
- Dexamethasone promotes the reaction [Acetaminophen results in increased expression of FGF21 mRNA] (PMID 28088388)
- Dexamethasone promotes the reaction [NR1I2 protein binds to FGF21 promoter] (PMID 28088388)
- FGF21 protein affects the reaction [Dexamethasone inhibits the reaction [Acetaminophen results in increased expression of GPT protein]] (PMID 28088388)
- [INS protein co-treated with Dexamethasone co-treated with 1-Methyl-3-isobutylxanthine] results in increased expression of FGF21 mRNA (PMID 31009676)
- [INS protein co-treated with Dexamethasone co-treated with 1-Methyl-3-isobutylxanthine] results in increased secretion of FGF21 protein (PMID 31009676)
- Mifepristone inhibits the reaction [Dexamethasone results in increased expression of FGF21 mRNA] (PMID 28088388)
- NR1I2 protein affects the reaction [Dexamethasone results in increased expression of FGF21 mRNA] (PMID 28088388)
- [Dexamethasone co-treated with Rosiglitazone co-treated with 1-Methyl-3-isobutylxanthine co-treated with INS1 protein] results in decreased expression of FGF7 mRNA (PMID 16054899)
- Tetrachlorodibenzodioxin inhibits the reaction [[Dexamethasone co-treated with Rosiglitazone co-treated with 1-Methyl-3-isobutylxanthine co-treated with INS1 protein] results in decreased expression of FGF7 mRNA] (PMID 16054899)
- [INS protein co-treated with Dexamethasone co-treated with 1-Methyl-3-isobutylxanthine] results in increased expression of FGFR1 mRNA (PMID 31009676)
- [Dexamethasone co-treated with Rosiglitazone co-treated with 1-Methyl-3-isobutylxanthine co-treated with INS1 protein] results in increased expression of FGFR2 mRNA (PMID 16054899)
- [INS protein co-treated with Dexamethasone co-treated with 1-Methyl-3-isobutylxanthine] results in increased expression of FGFR2 mRNA (PMID 31009676)
- Tetrachlorodibenzodioxin inhibits the reaction [[Dexamethasone co-treated with Rosiglitazone co-treated with 1-Methyl-3-isobutylxanthine co-treated with INS1 protein] results in increased expression of FGFR2 mRNA] (PMID 16054899)
- FGFR3 protein results in decreased susceptibility to Dexamethasone (PMID 12393593)
- [INS protein co-treated with Dexamethasone co-treated with 1-Methyl-3-isobutylxanthine] results in increased expression of FGFR3 mRNA (PMID 31009676)
- [INS protein co-treated with Dexamethasone co-treated with 1-Methyl-3-isobutylxanthine] results in increased expression of FGFR4 mRNA (PMID 31009676)
- FKBP4 protein promotes the reaction [Dexamethasone binds to and results in increased activity of NR3C1 protein] (PMID 15697228)
- [Bucladesine co-treated with Dexamethasone] results in increased expression of FKBP5 mRNA (PMID 26427651)
- [Dexamethasone co-treated with Rosiglitazone co-treated with 1-Methyl-3-isobutylxanthine co-treated with INS1 protein] results in increased expression of FKBP5 mRNA (PMID 16054899)
- Dexamethasone inhibits the reaction [[Bucladesine co-treated with bisphenol A] results in decreased expression of FKBP5 mRNA] (PMID 26427651)
- NR3C1 gene mutant form inhibits the reaction [Dexamethasone results in increased expression of FKBP5 mRNA] (PMID 23493372)
- [Dexamethasone co-treated with Rosiglitazone co-treated with 1-Methyl-3-isobutylxanthine co-treated with INS1 protein] results in increased expression of FMO1 mRNA (PMID 16054899)
- [Dexamethasone co-treated with Rosiglitazone co-treated with 1-Methyl-3-isobutylxanthine co-treated with INS1 protein] results in increased expression of FMO3 mRNA (PMID 16054899)
- Tetrachlorodibenzodioxin inhibits the reaction [[Dexamethasone co-treated with Rosiglitazone co-treated with 1-Methyl-3-isobutylxanthine co-treated with INS1 protein] results in increased expression of FMO3 mRNA] (PMID 16054899)
- Dexamethasone inhibits the reaction [Bleomycin results in increased expression of FN1 mRNA] (PMID 28300665)
- Dexamethasone inhibits the reaction [Bleomycin results in increased expression of FN1 protein] (PMID 28300665)
- Dexamethasone inhibits the reaction [[Ovalbumin co-treated with Particulate Matter] results in increased expression of FN1 protein] (PMID 35335934)
- Dexamethasone inhibits the reaction [[cadmium sulfate results in increased abundance of Cadmium] which results in increased expression of FOS mRNA] (PMID 36090678)
- [Dexamethasone co-treated with Rosiglitazone co-treated with INS protein] results in increased expression of FOSL1 mRNA (PMID 11916924)
- Dexamethasone affects the reaction [G6PC2 promoter SNP affects the reaction [FOXA2 protein binds to G6PC2 promoter]] (PMID 27653037)
- [Palmitic Acid co-treated with 1-Methyl-3-isobutylxanthine co-treated with Dexamethasone co-treated with INS1 protein] results in decreased expression of FOXL2 mRNA (PMID 34968464)
- Palmitic Acid promotes the reaction [[sodium arsenite co-treated with 1-Methyl-3-isobutylxanthine co-treated with Dexamethasone co-treated with INS1 protein] results in decreased expression of FOXL2 mRNA] (PMID 34968464)
- [sodium arsenite co-treated with 1-Methyl-3-isobutylxanthine co-treated with Dexamethasone co-treated with INS1 protein] results in decreased expression of FOXL2 mRNA (PMID 34968464)
- sodium arsenite promotes the reaction [[Palmitic Acid co-treated with 1-Methyl-3-isobutylxanthine co-treated with Dexamethasone co-treated with INS1 protein] results in decreased expression of FOXL2 mRNA] (PMID 34968464)
- 2-(4-morpholinyl)-8-phenyl-4H-1-benzopyran-4-one inhibits the reaction [echinacoside inhibits the reaction [Dexamethasone results in increased expression of and results in decreased phosphorylation of FOXO1 protein]] (PMID 38336255)
- Dexamethasone results in increased expression of and results in decreased phosphorylation of FOXO1 protein (PMID 38336255)
- echinacoside inhibits the reaction [Dexamethasone results in increased expression of and results in decreased phosphorylation of FOXO1 protein] (PMID 38336255)
- FOXO1 protein affects the reaction [arachidonyl-2-chloroethylamide inhibits the reaction [INS1 protein inhibits the reaction [[Cyclic AMP co-treated with Dexamethasone] results in increased expression of G6PC1 protein]]] (PMID 26847930)
- FOXO1 protein affects the reaction [arachidonyl-2-chloroethylamide inhibits the reaction [INS1 protein inhibits the reaction [[Cyclic AMP co-treated with Dexamethasone] results in increased expression of PEPCK protein]]] (PMID 26847930)
- FOXO1 protein affects the reaction [[Oleic Acid co-treated with Palmitic Acid] inhibits the reaction [INS1 protein inhibits the reaction [[Cyclic AMP co-treated with Dexamethasone] results in increased expression of G6PC1 protein]]] (PMID 26847930)
- FOXO1 protein affects the reaction [[Oleic Acid co-treated with Palmitic Acid] inhibits the reaction [INS1 protein inhibits the reaction [[Cyclic AMP co-treated with Dexamethasone] results in increased expression of PEPCK protein]]] (PMID 26847930)
- [Palmitic Acid co-treated with 1-Methyl-3-isobutylxanthine co-treated with Dexamethasone co-treated with INS1 protein] results in decreased expression of FOXO1 mRNA (PMID 34968464)
- [sodium arsenite co-treated with 1-Methyl-3-isobutylxanthine co-treated with Dexamethasone co-treated with INS1 protein] results in decreased expression of FOXO1 mRNA (PMID 34968464)
- [sodium arsenite co-treated with Palmitic Acid co-treated with 1-Methyl-3-isobutylxanthine co-treated with Dexamethasone co-treated with INS1 protein] results in decreased expression of FOXO1 mRNA (PMID 34968464)
- PIK3R1 mutant form inhibits the reaction [Dexamethasone results in increased expression of FOXO3 mRNA] (PMID 22733784)
- [Dexamethasone co-treated with Rosiglitazone co-treated with 1-Methyl-3-isobutylxanthine co-treated with INS1 protein] results in decreased expression of FSCN1 mRNA (PMID 16054899)
- NR3C1 protein promotes the reaction [Dexamethasone results in increased expression of FSHB mRNA] (PMID 16675544)
- [Dexamethasone co-treated with Rosiglitazone co-treated with 1-Methyl-3-isobutylxanthine co-treated with INS1 protein] results in decreased expression of FZD2 mRNA (PMID 16054899)
- Tetrachlorodibenzodioxin inhibits the reaction [[Dexamethasone co-treated with Rosiglitazone co-treated with 1-Methyl-3-isobutylxanthine co-treated with INS1 protein] results in decreased expression of FZD2 mRNA] (PMID 16054899)
- arachidonyl-2-chloroethylamide inhibits the reaction [INS1 protein inhibits the reaction [[Cyclic AMP co-treated with Dexamethasone] results in increased expression of G6PC1 protein]] (PMID 26847930)
- [Cyclic AMP co-treated with Dexamethasone] results in increased expression of G6PC1 protein (PMID 26847930)
- INS1 protein inhibits the reaction [[Cyclic AMP co-treated with Dexamethasone] results in increased expression of G6PC1 protein] (PMID 26847930)
- [Oleic Acid co-treated with Palmitic Acid] inhibits the reaction [INS1 protein inhibits the reaction [[Cyclic AMP co-treated with Dexamethasone] results in increased expression of G6PC1 protein]] (PMID 26847930)
- Dexamethasone inhibits the reaction [MAFA protein binds to G6PC2 promoter] (PMID 27653037)
- Dexamethasone promotes the reaction [NR3C1 protein binds to G6PC2 promoter] (PMID 27653037)
- [Dexamethasone promotes the reaction [NR3C1 protein binds to G6PC2 promoter]] inhibits the reaction [MAFA protein binds to G6PC2 promoter] (PMID 27653037)
- G6PC2 gene mutant form results in increased susceptibility to Dexamethasone (PMID 27653037)
- G6PC2 promoter SNP affects the susceptibility to Dexamethasone (PMID 27653037)
- Dexamethasone inhibits the reaction [Ovalbumin results in increased expression of GABRA1 mRNA] (PMID 37004399)
- Dexamethasone inhibits the reaction [lipopolysaccharide A results in increased expression of GADD45B mRNA] (PMID 15797874)
- [Dexamethasone co-treated with Rosiglitazone co-treated with 1-Methyl-3-isobutylxanthine co-treated with INS1 protein] results in increased expression of GADD45G mRNA (PMID 16054899)
- Tetrachlorodibenzodioxin inhibits the reaction [[Dexamethasone co-treated with Rosiglitazone co-treated with 1-Methyl-3-isobutylxanthine co-treated with INS1 protein] results in increased expression of GADD45G mRNA] (PMID 16054899)
- [Dexamethasone co-treated with Rosiglitazone co-treated with 1-Methyl-3-isobutylxanthine co-treated with INS1 protein] results in decreased expression of GALK1 mRNA (PMID 16054899)
- [Dexamethasone co-treated with Rosiglitazone co-treated with 1-Methyl-3-isobutylxanthine co-treated with INS1 protein] results in decreased expression of GAS2 mRNA (PMID 16054899)
- boric acid inhibits the reaction [[Dexamethasone co-treated with 1-Methyl-3-isobutylxanthine co-treated with INS protein] results in increased expression of GAS6 protein] (PMID 28285642)
- [Dexamethasone co-treated with 1-Methyl-3-isobutylxanthine co-treated with INS protein] results in increased expression of GAS6 protein (PMID 28285642)
- [Dexamethasone co-treated with Rosiglitazone co-treated with 1-Methyl-3-isobutylxanthine co-treated with INS1 protein] results in increased expression of GAS6 mRNA (PMID 16054899)
- sodium pentaborate inhibits the reaction [[Dexamethasone co-treated with 1-Methyl-3-isobutylxanthine co-treated with INS protein] results in increased expression of GAS6 protein] (PMID 28285642)
- Dexamethasone inhibits the reaction [Ovalbumin results in increased expression of GATA3 mRNA] (PMID 36350155)
- Dexamethasone inhibits the reaction [Ovalbumin results in increased expression of GATA3 protein] (PMID 36350155)
- [Dexamethasone co-treated with Rosiglitazone co-treated with 1-Methyl-3-isobutylxanthine co-treated with INS1 protein] results in decreased expression of GBP2 mRNA (PMID 16054899)
- [Dexamethasone co-treated with Rosiglitazone co-treated with 1-Methyl-3-isobutylxanthine co-treated with INS1 protein] results in increased expression of GCLC mRNA (PMID 16054899)
- [INS protein co-treated with Dexamethasone co-treated with 1-Methyl-3-isobutylxanthine co-treated with Rosiglitazone co-treated with Indomethacin] results in increased expression of GCLC mRNA (PMID 33412187)
- Tetrachlorodibenzodioxin inhibits the reaction [[Dexamethasone co-treated with Rosiglitazone co-treated with 1-Methyl-3-isobutylxanthine co-treated with INS1 protein] results in increased expression of GCLC mRNA] (PMID 16054899)
- [INS protein co-treated with Dexamethasone co-treated with 1-Methyl-3-isobutylxanthine co-treated with Rosiglitazone co-treated with Indomethacin] results in increased expression of GCLM mRNA (PMID 33412187)
- GHRL protein inhibits the reaction [[INS protein co-treated with 1-Methyl-3-isobutylxanthine co-treated with Dexamethasone] results in increased expression of PPARG mRNA] (PMID 32171850)
- GHRL protein modified form inhibits the reaction [Dexamethasone results in increased expression of TRIM63 protein] (PMID 31706954)
- [INS protein co-treated with 1-Methyl-3-isobutylxanthine co-treated with Dexamethasone] affects the susceptibility to GHRL protein (PMID 32171850)
- [[INS protein co-treated with 1-Methyl-3-isobutylxanthine co-treated with Dexamethasone] affects the susceptibility to GHRL protein] which results in increased secretion of IL6 protein (PMID 32171850)
- [1-Methyl-3-isobutylxanthine co-treated with Dexamethasone co-treated with INS1 protein] results in increased expression of GK mRNA (PMID 23428407)
- [Dexamethasone co-treated with Rosiglitazone co-treated with 1-Methyl-3-isobutylxanthine co-treated with INS1 protein] results in increased expression of GLNS-PS1 mRNA (PMID 16054899)
- trichostatin A inhibits the reaction [Dexamethasone results in increased expression of GLUL mRNA] (PMID 23946490)
- Valproic Acid inhibits the reaction [Dexamethasone results in increased expression of GLUL mRNA] (PMID 23946490)
- [Dexamethasone co-treated with Rosiglitazone co-treated with 1-Methyl-3-isobutylxanthine co-treated with INS1 protein] results in decreased expression of GNAI2 mRNA (PMID 16054899)
- [Dexamethasone co-treated with Rosiglitazone co-treated with 1-Methyl-3-isobutylxanthine co-treated with INS1 protein] results in increased expression of GPAM mRNA (PMID 16054899)
- Tetrachlorodibenzodioxin inhibits the reaction [[Dexamethasone co-treated with Rosiglitazone co-treated with 1-Methyl-3-isobutylxanthine co-treated with INS1 protein] results in increased expression of GPAM mRNA] (PMID 16054899)
- [1-Methyl-3-isobutylxanthine co-treated with Dexamethasone co-treated with INS1 protein] results in increased expression of GPAT3 mRNA (PMID 23428407)
- [Dexamethasone co-treated with Rosiglitazone co-treated with 1-Methyl-3-isobutylxanthine co-treated with INS1 protein] results in decreased expression of GPC1 mRNA (PMID 16054899)
- [Ascorbic Acid co-treated with beta-glycerophosphoric acid co-treated with Dexamethasone] results in increased expression of GPC3 mRNA (PMID 28189605)
- cadmium sulfate inhibits the reaction [[Ascorbic Acid co-treated with beta-glycerophosphoric acid co-treated with Dexamethasone] results in increased expression of GPC3 mRNA] (PMID 28189605)
- benzamide promotes the reaction [[INS1 protein co-treated with Dexamethasone co-treated with 1-Methyl-3-isobutylxanthine] results in increased activity of GPD1 protein] (PMID 2523799)
- [INS1 protein co-treated with Dexamethasone co-treated with 1-Methyl-3-isobutylxanthine] results in increased activity of GPD1 protein (PMID 2523799)
- [INS1 protein co-treated with Dexamethasone co-treated with 1-Methyl-3-isobutylxanthine] results in increased expression of GPD1 protein (PMID 11101056)
- Ritonavir promotes the reaction [[INS1 protein co-treated with Dexamethasone co-treated with 1-Methyl-3-isobutylxanthine] results in increased expression of GPD1 protein] (PMID 11101056)
- 1-aminobenzotriazole promotes the reaction [Amiodarone promotes the reaction [Dexamethasone results in increased expression of GPT protein]] (PMID 25900201)
- Amiodarone promotes the reaction [Dexamethasone results in increased expression of GPT protein] (PMID 25900201)
- [Dexamethasone co-treated with Acetaminophen] results in increased expression of GPT protein (PMID 28088388)
- Dexamethasone inhibits the reaction [Acetaminophen results in increased expression of GPT protein] (PMID 28088388)
- Dexamethasone inhibits the reaction [Lipopolysaccharides results in increased expression of GPT protein] (PMID 37177863)
- Dexamethasone promotes the reaction [IL10 protein inhibits the reaction [Lipopolysaccharides results in increased expression of GPT protein]] (PMID 37177863)
- [Dexamethasone results in increased susceptibility to Amiodarone] which results in increased expression of GPT protein (PMID 25900201)
- gadolinium chloride inhibits the reaction [Amiodarone promotes the reaction [Dexamethasone results in increased expression of GPT protein]] (PMID 25900201)
- [Dexamethasone co-treated with INS protein] results in increased expression of GRSF1 mRNA (PMID 11916924)
- [Dexamethasone co-treated with Curcumin] inhibits the reaction [[Ovalbumin co-treated with lipopolysaccharide, Escherichia coli O111 B4] results in increased expression of GSDMD protein] (PMID 34998855)
- [1-Methyl-3-isobutylxanthine co-treated with Dexamethasone co-treated with INS protein] results in increased expression of GSDME mRNA (PMID 24848799)
- 14-deoxy-11,12-didehydroandrographolide inhibits the reaction [[1-Methyl-3-isobutylxanthine co-treated with Dexamethasone co-treated with INS1 protein] results in increased phosphorylation of GSK3B protein] (PMID 30248417)
- [1-Methyl-3-isobutylxanthine co-treated with Dexamethasone co-treated with INS1 protein] results in increased phosphorylation of GSK3B protein (PMID 27475717, 30248417)
- andrographolide inhibits the reaction [[1-Methyl-3-isobutylxanthine co-treated with Dexamethasone co-treated with INS1 protein] results in increased phosphorylation of GSK3B protein] (PMID 27475717)
- Berberine inhibits the reaction [Dexamethasone results in decreased expression of GSK3B mRNA] (PMID 20462044)
- [bisphenol A co-treated with 1-Methyl-3-isobutylxanthine co-treated with Dexamethasone co-treated with INS protein] results in decreased expression of GSK3B mRNA (PMID 30665118)
- [bisphenol A co-treated with 1-Methyl-3-isobutylxanthine co-treated with Dexamethasone co-treated with INS protein] results in increased phosphorylation of GSK3B protein (PMID 30665118)
- Dexamethasone affects the reaction [Lipopolysaccharides affects the activity of GSR protein] (PMID 37177863)
- Dexamethasone affects the reaction [[Lipopolysaccharides co-treated with IL10 protein] affects the activity of GSR protein] (PMID 37177863)
- [Dexamethasone co-treated with Rosiglitazone co-treated with 1-Methyl-3-isobutylxanthine co-treated with INS1 protein] results in decreased expression of GSTA4 mRNA (PMID 16054899)
- [Dexamethasone co-treated with Rosiglitazone co-treated with 1-Methyl-3-isobutylxanthine co-treated with INS1 protein] results in decreased expression of GSTT1 mRNA (PMID 16054899)
- [Dexamethasone co-treated with Rosiglitazone co-treated with 1-Methyl-3-isobutylxanthine co-treated with INS1 protein] results in increased expression of GUCY1B1 mRNA (PMID 16054899)
- Dexamethasone inhibits the reaction [Misonidazole results in increased activity of GUSB protein] (PMID 6696821)
- apicidin inhibits the reaction [Dexamethasone results in increased expression of H6PD mRNA] (PMID 23946490)
- [1-Methyl-3-isobutylxanthine co-treated with Dexamethasone co-treated with INS1 protein] results in increased expression of HADH mRNA (PMID 23428407)
- [1-Methyl-3-isobutylxanthine co-treated with Dexamethasone co-treated with INS1 protein] results in increased expression of HADHA mRNA (PMID 23428407)
- [1-Methyl-3-isobutylxanthine co-treated with Dexamethasone co-treated with INS1 protein] results in increased expression of HADHB mRNA (PMID 23428407)
- [1-Methyl-3-isobutylxanthine co-treated with Dexamethasone co-treated with INS protein] results in increased expression of HADHB mRNA (PMID 24848799)
- [Ascorbic Acid co-treated with beta-glycerophosphoric acid co-treated with Dexamethasone] results in increased expression of HAND2 mRNA (PMID 28189605)
- cadmium sulfate inhibits the reaction [[Ascorbic Acid co-treated with beta-glycerophosphoric acid co-treated with Dexamethasone] results in increased expression of HAND2 mRNA] (PMID 28189605)
- apicidin inhibits the reaction [Dexamethasone results in decreased expression of HBEGF mRNA] (PMID 27645313)
- KDM1A protein affects the reaction [Valproic Acid inhibits the reaction [Dexamethasone results in decreased expression of HBEGF mRNA]] (PMID 27645313)
- Valproic Acid inhibits the reaction [Dexamethasone results in decreased expression of HBEGF mRNA] (PMID 27645313)
- HDAC1 protein affects the reaction [Dexamethasone results in decreased expression of IGSF9 mRNA] (PMID 27645313)
- HDAC1 protein affects the reaction [Dexamethasone results in decreased expression of MEX3A mRNA] (PMID 27645313)
- [HDAC1 protein co-treated with HDAC2 protein] affects the reaction [Dexamethasone results in decreased expression of IGSF9 mRNA] (PMID 27645313)
- [HDAC1 protein co-treated with HDAC2 protein] affects the reaction [Dexamethasone results in decreased expression of MEX3A mRNA] (PMID 27645313)
- [INS1 protein co-treated with Dexamethasone co-treated with 1-Methyl-3-isobutylxanthine] inhibits the reaction [TGFB1 protein results in increased expression of HDAC2 protein] (PMID 27396813)
- HDAC3 protein affects the reaction [Dexamethasone results in decreased expression of MEX3A mRNA] (PMID 27645313)
- Mifepristone inhibits the reaction [Dexamethasone results in increased expression of HDAC7 mRNA] (PMID 29902490)
- apicidin inhibits the reaction [Dexamethasone results in decreased expression of HES1 mRNA] (PMID 27645313)
- KDM1A protein affects the reaction [Valproic Acid inhibits the reaction [Dexamethasone results in decreased expression of HES1 mRNA]] (PMID 27645313)
- Mifepristone inhibits the reaction [Dexamethasone results in decreased expression of HES1 mRNA] (PMID 29222744)
- Valproic Acid inhibits the reaction [Dexamethasone results in decreased expression of HES1 mRNA] (PMID 27645313)
- Dexamethasone inhibits the reaction [Ovalbumin results in increased secretion of HEXA protein] (PMID 36350155)
- [Dexamethasone co-treated with Rosiglitazone co-treated with 1-Methyl-3-isobutylxanthine co-treated with INS1 protein] results in increased expression of HK2 mRNA (PMID 16054899)
- Dexamethasone inhibits the reaction [Nickel results in increased expression of HK2 mRNA] (PMID 27452194)
- Tetrachlorodibenzodioxin inhibits the reaction [[Dexamethasone co-treated with Rosiglitazone co-treated with 1-Methyl-3-isobutylxanthine co-treated with INS1 protein] results in increased expression of HK2 mRNA] (PMID 16054899)
